Proposed model of signaling pathways involved in HPV16 E7-mediated Pirin upregulation in oral epithelial cells
Human Papillomavirus 16 E7 Promotes EGFR/PI3K/AKT1/NRF2 Signaling Pathway Contributing to PIR/NF-κB Activation in Oral Cancer Cells. Diego Carrillo-Beltrán, et al. Cancers (Basel). 2020 Jul;12(7):1904. PMC7409273, F7

A proposed model of signaling pathways involved in HPV16 E7-mediated Pirin upregulation in oral epithelial cells.

Automatic matches of the figure's words to Homo sapiens gene names (unchecked): EGFR, AKT1, PIR
